# PdxW regulon

Organism: Vibrio shilonii AK1
Source: RegPrecise 3
Regulator type: Transcription factor
Size: 1 genes in 1 operons
Method: comparative genomics reconstruction; positions are relative to the first gene's start codon

Regulated operons:
Operon pdxO
  Site: AACTGGATCCAC-(11)-ATTTGGACCTAA-(2)-AGAGTACCAAAT at -92 (score 12.9)
  pdxO (VSAK1_18724): Pyridoxamine 5'-phosphate oxidase-related, FMN-binding

Biological process: Pyridoxine/pyridoxal homeostasis
Effector: Pyridoxal-5-phosphate
Regulator family: GntR/MocR
Regulator locus tag: VSAK1_18719
Regulog: PdxW - Vibrionales
